Automatic matches of the figure's words to Homo sapiens gene names (unchecked): TRPV1, SHH, GLI3, GLI1, GLI2

Caption: Shh is responsible for the proliferation and regeneration of neural precursor cells. The G-protein-coupled receptors (including both patched and smoothened) activate Shh signaling to occur. Gli-1, Gli-2 and Gli-3 are a family of transcriptional activators, and are thought to be located downstream of the smoothened pathway. TRPV1 is responsible for regulating and detecting body temperature.Shh: Sonic Hedgehog.
Paper: New immunological approaches in treating and diagnosing CNS diseases. Kathy Guo, et al. Pharm Pat Anal. ;2(3):361-371. PMC3900298, F5
Pathway figure: New immunological approaches in treating and diagnosing CNS diseases
